RHEA:82771: 2alpha-hydroxyismotiol-19-one + 2 reduced [NADPH--hemoprotein reductase] + O2 = 2-deacetyl,3-deglucopyranosyl-fuscoatroside + 2 oxidized [NADPH--hemoprotein reductase] + H2O + 3 H(+)

Participants:
- 2alpha-hydroxyismotiol-19-one [2α-hydroxyismotiol-19-one]: CHEBI:232483; formula C30H48O3, charge 0; SMILES CC(C)[C@H]1CC(=O)[C@@H]2[C@]1(C)CC[C@]1(C)C3=C(CC[C@@]21C)[C@@]1(C)C[C@@H](O)[C@H](O)C(C)(C)[C@@H]1CC3
- O2 [dioxygen]: CHEBI:15379; formula O2, charge 0; SMILES O=O
- 2 x reduced [NADPH--hemoprotein reductase]: GENERIC:11964; reactive part FMNH2 (CHEBI:57618)
- 2-deacetyl,3-deglucopyranosyl-fuscoatroside: CHEBI:232484; formula C30H49O4, charge -1; SMILES CC(C)[C@@H](C)[C@@]1(C)CC[C@]2(C)C3=C(CC[C@@]2(C)[C@@H]1C(=O)[O-])[C@@]1(C)C[C@@H](O)[C@H](O)C(C)(C)[C@@H]1CC3
- H2O [water]: CHEBI:15377; formula H2O, charge 0; SMILES O
- 2 x oxidized [NADPH--hemoprotein reductase]: GENERIC:11965; reactive part FMN (CHEBI:58210)
- 3 x H(+) [hydron]: CHEBI:15378; formula H, charge 1; SMILES [H+]
Reaction SMILES (left to right): [H][C@@]12C(=O)C[C@H](C(C)C)[C@@]1(C)CC[C@]1(C)C3=C(CC[C@@]21C)[C@@]1(C)C[C@@H](O)[C@H](O)C(C)(C)[C@]1([H])CC3.CC1=C(C)C=C2C(=C1)NC1=C(NC(=O)NC1=O)N2C[C@H](O)[C@H](O)[C@H](O)COP(=O)([O-])[O-].CC1=C(C)C=C2C(=C1)NC1=C(NC(=O)NC1=O)N2C[C@H](O)[C@H](O)[C@H](O)COP(=O)([O-])[O-].O=O>>[H][C@@]12CCC3=C(CC[C@@]4(C)[C@H](C(=O)[O-])[C@@](C)([C@H](C)C(C)C)CC[C@]34C)[C@@]1(C)C[C@@H](O)[C@H](O)C2(C)C.CC1=C(C)C=C2C(=C1)/N=C1/C(=O)[N-]C(=O)N=C1N2C[C@H](O)[C@H](O)[C@H](O)COP(=O)([O-])[O-].CC1=C(C)C=C2C(=C1)/N=C1/C(=O)[N-]C(=O)N=C1N2C[C@H](O)[C@H](O)[C@H](O)COP(=O)([O-])[O-].[H]O[H].[H+].[H+].[H+]
Status: approved, chemically balanced.

Enzymes curated in Swiss-Prot (1 proteins, 1 organisms):
- Humicola fuscoatra (Tomato root rot fungus): fsoE, Cytochrome P450 monooxygenase fsoE (P9WEG9; physiological direction left-to-right; experimental; PMID:38654452)

Literature: PMID:38654452
